MPC2 (SGD:S000001205)
Organism: Saccharomyces cerevisiae S288C
Type: Gene Ontology causal activity model

Annotated activities:
- MPC2 acts in pyruvate import into mitochondria [direct assay: PMID 25672363]
- MPC2 has pyruvate transmembrane transporter activity [direct assay: PMID 25672363]
Other statements:
- MPC2 (located in mitochondrial inner membrane) [direct assay: PMID 22628558]
- MPC2 (located in mitochondrion) [high throughput direct assay: PMID 14562095]